Lysosome and nucleus interaction in signaling and transcription
Molecular Mechanisms of Lysosome and Nucleus Communication. Qian Zhao, et al. Trends Biochem Sci. ;45(11):978-991. PMC7572682, F2

For the nucleus-to-lysosome interaction, the lysosomal-autophagic pathway is transcriptionally regulated responding to the nutrient status. Upon starvation, transcription factors, TFEB/TFE3 (shown as TFEB), FOXO3, CREB-CRTC2 PPARα, and p53 bind to the promoter region of lysosomal-autophagic genes and activate their expression. Meanwhile, ZKSCAN3 represses the expression of lysosomal-autophagic genes, so does FXR through competing with PPARα and dissociating the CREB-CRTC2 complex in well-fed conditions. For the lysosome-to-nucleus interaction, starvation can induce the nuclear translocation of fatty acid binding protein LBP-8 that binds oleoylethanolamine (OEA) and deliver it to the nuclear hormone receptor complex NHR-49-NHR-80 to induce mitochondrial metabolic genes. In contrast, nutrient repletion results in lysosomal docking of mTORC1 that phosphorylates TFEB/TFE3. The binding of phosphorylated TFEB/TFE3 with cytosolic 14-3-3 proteins prevents its nuclear translocation.

Automatic matches of the figure's words to Homo sapiens gene names (unchecked): FOXO3, PPARA, CRTC2, TFEB, ZKSCAN3
